Unfolded Protein Response: An Overview
The Unfolded Protein Response: An Overview. Adam Read, et al. Biology (Basel). 2021 May;10(5):384. PMC8146082, F2

The PERK pathway of the unfolded protein response. (A) BiP bound to the luminal domain of PERK dissociates when unfolded proteins accumulate allowing oligomerisation and phosphorylation of the PERK monomers. (B) Phosphorylated PERK then phosphorylates eIF2 on its α subunit at S51. (C) Phosphorylated eIF2α interferes with ribosomal translation of mRNA and causes downstream ORFs to be translated, such as ATF4. (D) ATF4 induces expression of ATF3 and CHOP. (E) ATF3 binds to the promoter region of GADD34 which activates a protein phosphatase which dephosphorylates eIF2α. (F) CHOP induces ER stress-induced apoptosis.

Possible Homo sapiens genes, matched automatically to the figure's text: ATF4, ATF3, EIF2A
